Neomycin, kanamycin and gentamicin biosynthesis
KEGG reference pathway map00524
Class: Metabolism > Biosynthesis of other secondary metabolites

Reactions:
- D-Glucose => D-Glucose 6-phosphate. Reaction R00299: ATP + D-Glucose <=> ADP + D-Glucose 6-phosphate [EC 2.7.1.1, 2.7.1.2]. Catalysed by hexokinase (HK, K00844); glucokinase (glk, K00845); glucokinase (GCK, K12407); glucokinase (glk, K25026). Genes: human HK1, HK2, HK3, HKDC1, GCK; budding yeast GLK1, EMI2, HXK1, HXK2, NGK1; Arabidopsis HXK3, HKL1, HXK2, ATHXK4, HXK1, HKL3; E. coli glk.
- D-Glucose 6-phosphate => 2-Deoxy-scyllo-inosose. Reaction R08617: D-Glucose 6-phosphate <=> 2-Deoxy-scyllo-inosose + Orthophosphate [EC 4.2.3.124]. Catalysed by 2-deoxy-scyllo-inosose synthase (btrC, neoC, K13546).
- 2-Deoxy-scyllo-inosose => 2-Deoxy-scyllo-inosamine. Reaction R08890: 2-Deoxy-scyllo-inosose + L-Glutamine <=> 2-Deoxy-scyllo-inosamine + 2-Oxoglutaramate [EC 2.6.1.100]. Catalysed by L-glutamine:2-deoxy-scyllo-inosose/3-amino-2,3-dideoxy-scyllo-inosose aminotransferase (btrR, neoB, K13547).
- 2-Deoxy-scyllo-inosamine => 3-Amino-2,3-dideoxy-scyllo-inosose. Reaction R08892: 2-Deoxy-scyllo-inosamine + NAD+ <=> 3-Amino-2,3-dideoxy-scyllo-inosose + NADH + H+ [EC 1.1.1.329]. Catalysed by 2-deoxy-scyllo-inosamine dehydrogenase (neoA, kanK, K13548).
- 3-Amino-2,3-dideoxy-scyllo-inosose => 2-Deoxystreptamine. Reaction R08891: 3-Amino-2,3-dideoxy-scyllo-inosose + L-Glutamine <=> 2-Deoxystreptamine + 2-Oxoglutaramate [EC 2.6.1.101]. Catalysed by L-glutamine:2-deoxy-scyllo-inosose/3-amino-2,3-dideoxy-scyllo-inosose aminotransferase (btrR, neoB, K13547).
- UDP-N-acetyl-alpha-D-glucosamine + 2-Deoxystreptamine => 2'-N-Acetylparomamine. Reaction R08894: UDP-N-acetyl-alpha-D-glucosamine + 2-Deoxystreptamine <=> UDP + 2'-N-Acetylparomamine [EC 2.4.1.283]. Catalysed by 2-deoxystreptamine N-acetyl-D-glucosaminyltransferase / 2-deoxystreptamine glucosyltransferase (btrM, neoD, K13550).
- 2'-N-Acetylparomamine => Paromamine. Reaction R08895: 2'-N-Acetylparomamine + H2O <=> Paromamine + Acetate [EC 3.5.1.112]. Catalysed by 2'-N-acetylparomamine deacetylase (btrD, K13551); 2'-N-acetylparomamine deacetylase / 2'''-acetyl-6'''-hydroxyneomycin deacetylase (neoL, K17078).
- Paromamine => 6'-Dehydro-6'-oxoparomamine. Reaction R08896: Paromamine + Oxygen <=> 6'-Dehydro-6'-oxoparomamine + Hydrogen peroxide [EC 1.1.3.43]. Catalysed by paromamine 6'-oxidase (btrQ, K13552); paromamine 6'-oxidase / 6'''-hydroxyneomycin C oxidase (neoG, neoQ, K20565); paromamine 6'-oxidase / 2'-deamino-2'-hydroxyparomamine 6'-oxidase (kanI, K20566); paromamine/lividamine 6'-oxidase (aprQ, K20577).
- 6'-Dehydro-6'-oxoparomamine => Neamine. Reaction R08897: Neamine + 2-Oxoglutarate <=> 6'-Dehydro-6'-oxoparomamine + L-Glutamate [EC 2.6.1.93]. Catalysed by neamine transaminase (btrB, K13553); neamine transaminase / neomycin C transaminase (neoN, K20567); neamine transaminase / 2'-deamino-2'-hydroxyneamine transaminase (kacL, K20568).
- Neamine => 5''-Phosphoribostamycin. Reaction R08898: 5-Phospho-alpha-D-ribose 1-diphosphate + Neamine <=> Diphosphate + 5''-Phosphoribostamycin [EC 2.4.2.49]. Catalysed by neamine phosphoribosyltransferase (btrL, neoM, K13554).
- 5''-Phosphoribostamycin => Ribostamycin. Reaction R08899: 5''-Phosphoribostamycin + H2O <=> Ribostamycin + Orthophosphate [EC 3.1.3.88]. Catalysed by 5''-phosphoribostamycin phosphatase (btrP, neoI, K13555).
- UDP-N-acetyl-alpha-D-glucosamine + Ribostamycin => 2'''-N-Acetyl-6'''-deamino-6'''-hydroxyneomycin C. Reaction R08900: UDP-N-acetyl-alpha-D-glucosamine + Ribostamycin <=> UDP + 2'''-N-Acetyl-6'''-deamino-6'''-hydroxyneomycin C [EC 2.4.1.285]. Catalysed by UDP-N-acetyl-D-glucosamine:ribostamycin N-acetyl-D-glucosaminyltransferase (neoK, K13556).
- 2'''-N-Acetyl-6'''-deamino-6'''-hydroxyneomycin C => 6'''-Deamino-6'''-hydroxyneomycin C. Reaction R08901: 2'''-N-Acetyl-6'''-deamino-6'''-hydroxyneomycin C + H2O <=> 6'''-Deamino-6'''-hydroxyneomycin C + Acetate [EC 3.5.1.113]. Catalysed by 2'-N-acetylparomamine deacetylase / 2'''-acetyl-6'''-hydroxyneomycin deacetylase (neoL, K17078).
- 6'''-Deamino-6'''-hydroxyneomycin C => 6'''-Deamino-6'''-oxoneomycin C. Reaction R08902: 6'''-Deamino-6'''-hydroxyneomycin C + Oxygen <=> 6'''-Deamino-6'''-oxoneomycin C + Hydrogen peroxide [EC 1.1.3.44]. Catalysed by paromamine 6'-oxidase / 6'''-hydroxyneomycin C oxidase (neoG, neoQ, K20565).
- 6'''-Deamino-6'''-oxoneomycin C => Neomycin C. Reaction R08903: Neomycin C + 2-Oxoglutarate <=> 6'''-Deamino-6'''-oxoneomycin C + L-Glutamate [EC 2.6.1.95]. Catalysed by neamine transaminase / neomycin C transaminase (neoN, K20567).
- Reaction R08904: Neomycin C <=> Neomycin B [EC 5.1.3.-]. Catalysed by neomycin C epimerase (neoN, neoH, K13557).
- 4-(gamma-L-Glutamylamino)-(2S)-2-hydroxybutanoyl-[acp] + Ribostamycin => gamma-L-Glutamyl-butirosin B. Reaction R08909: 4-(gamma-L-Glutamylamino)-(2S)-2-hydroxybutanoyl-[acp] + Ribostamycin <=> Acyl-carrier protein + gamma-L-Glutamyl-butirosin B [EC 2.3.2.19]. Catalysed by ribostamycin:4-(gamma-L-glutamylamino)-(S)-2-hydroxybutanoyl-[BtrI acyl-carrier protein] 4-(gamma-L-glutamylamino)-(S)-2-hydroxybutanoate transferase (btrH, K13563).
- gamma-L-Glutamyl-butirosin B => Butirosin B. Reaction R08910: gamma-L-Glutamyl-butirosin B <=> Butirosin B + 5-Oxoproline [EC 4.3.2.6]. Catalysed by gamma-L-glutamyl-butirosin B gamma-L-glutamyl cyclotransferase (btrG, K13564).
- Reaction R08911: Butirosin B <=> Butirosin A. Catalysed by NAD+-dependent dehydrogenase (btrE, K20569); NADPH-dependent reductase (btrF, K20570).
- Ribostamycin <=> 3''-Oxoribostamycin. Reaction R11265: Ribostamycin + NAD+ <=> 3''-Oxoribostamycin + NADH + H+ [EC 1.1.1.-]. Catalysed by NAD+-dependent dehydrogenase (btrE, K20569).
- 3''-Oxoribostamycin <=> Xylostasin. Reaction R11266: 3''-Oxoribostamycin + NADPH + H+ <=> Xylostasin + NADP+ [EC 1.1.1.-]. Catalysed by NADPH-dependent reductase (btrF, K20570).
- UDP-kanosamine + Neamine => Kanamycin B. Reaction R10425: UDP-kanosamine + Neamine <=> UDP + Kanamycin B [EC 2.4.1.301]. Catalysed by 2'-deamino-2'-hydroxyneamine 1-alpha-D-kanosaminyltransferase (kanE, kanM2, K20573).
- Kanamycin B => 2'-Dehydrokanamycin A. Reaction R10312: Kanamycin B + 2-Oxoglutarate + Oxygen <=> 2'-Dehydrokanamycin A + Succinate + Ammonia + CO2 [EC 1.14.11.37]. Catalysed by kanamycin B dioxygenase (kanJ, kacB, K20574).
- 2'-Dehydrokanamycin A => Kanamycin A. Reaction R10417: Kanamycin A + NADP+ <=> 2'-Dehydrokanamycin A + NADPH + H+ [EC 1.1.1.355]. Catalysed by 2'-dehydrokanamycin reductase (kanK, kacC, K20152).
- Kanamycin A => 6''-O-Carbamoylkanamycin A. Reaction R10768: Kanamycin A + Carbamoyl phosphate + ATP + H2O <=> 6''-O-Carbamoylkanamycin A + AMP + Diphosphate + Orthophosphate [EC 6.1.2.2]. Catalysed by nebramycin 5' synthase (tobZ, K20579).
- Kanamycin B => Nebramycin factor 4. Reaction R11279: Kanamycin B + Carbamoyl phosphate + ATP + H2O <=> Nebramycin factor 4 + AMP + Diphosphate + Orthophosphate [EC 6.1.2.2]. Catalysed by nebramycin 5' synthase (tobZ, K20579).
- Neamine => 3''-Deamino-3''-hydroxykanamycin B. Reaction R11272: UDP-glucose + Neamine <=> UDP + 3''-Deamino-3''-hydroxykanamycin B [EC 2.4.1.301]. Catalysed by 2'-deamino-2'-hydroxyneamine 1-alpha-D-kanosaminyltransferase (kanE, kanM2, K20573).
- Neamine => 4'-Oxonebramine. Reaction R11275: Neamine + S-Adenosyl-L-methionine + Reduced acceptor <=> 4'-Oxonebramine + L-Methionine + 5'-Deoxyadenosine + Acceptor + H2O. Catalysed by radical SAM diol-dehydratase (aprD4, K20575).
- 4'-Oxonebramine => Nebramine. Reaction R11277: 4'-Oxonebramine + NADPH + H+ <=> Nebramine + NADP+ [EC 1.1.1.-]. Catalysed by NADP-dependent dehydrogenase (aprD3, K20576).
- Nebramine => Tobramycin. Reaction R11278: UDP-kanosamine + Nebramine <=> UDP + Tobramycin [EC 2.4.1.-]. Catalysed by glycosyltransferase (tobM2, K20578).
- Tobramycin => Nebramycin 5'. Reaction R10767: Tobramycin + Carbamoyl phosphate + ATP + H2O <=> Nebramycin 5' + AMP + Diphosphate + Orthophosphate [EC 6.1.2.2]. Catalysed by nebramycin 5' synthase (tobZ, K20579).
- UDP-kanosamine + Paromamine => Kanamycin C. Reaction R10426: UDP-kanosamine + Paromamine <=> UDP + Kanamycin C [EC 2.4.1.301]. Catalysed by 2'-deamino-2'-hydroxyneamine 1-alpha-D-kanosaminyltransferase (kanE, kanM2, K20573).
- Kanamycin C => 6'-Oxokanamycin C. Reaction R11268: Kanamycin C + Oxygen <=> 6'-Oxokanamycin C + Hydrogen peroxide [EC 1.1.3.-]. Catalysed by paromamine 6'-oxidase / 2'-deamino-2'-hydroxyparomamine 6'-oxidase (kanI, K20566).
- 6'-Oxokanamycin C => Kanamycin B. Reaction R11270: Kanamycin B + 2-Oxoglutarate <=> 6'-Oxokanamycin C + L-Glutamate [EC 2.6.1.94]. Catalysed by neamine transaminase / 2'-deamino-2'-hydroxyneamine transaminase (kacL, K20568).
- Paromamine => 4'-Oxolividamine. Reaction R11274: Paromamine + S-Adenosyl-L-methionine + Reduced acceptor <=> 4'-Oxolividamine + L-Methionine + 5'-Deoxyadenosine + Acceptor + H2O. Catalysed by radical SAM diol-dehydratase (aprD4, K20575).
- 4'-Oxolividamine => Lividamine. Reaction R11276: 4'-Oxolividamine + NADPH + H+ <=> Lividamine + NADP+ [EC 1.1.1.-]. Catalysed by NADP-dependent dehydrogenase (aprD3, K20576).
- Lividamine => 6'-Oxolividamine. Reaction R11273: Lividamine + Oxygen <=> 6'-Oxolividamine + Hydrogen peroxide [EC 1.1.3.-]. Catalysed by paromamine/lividamine 6'-oxidase (aprQ, K20577).
- Paromamine => 5''-Phosphoribosylparomamine. Reaction R11280: 5-Phospho-alpha-D-ribose 1-diphosphate + Paromamine <=> Diphosphate + 5''-Phosphoribosylparomamine [EC 2.4.2.-]. Catalysed by phosphoribosyltransferase (livL, parL, K20580).
- 5''-Phosphoribosylparomamine => 5-Ribosylparomamine. Reaction R11281: 5''-Phosphoribosylparomamine + H2O <=> 5-Ribosylparomamine + Orthophosphate [EC 3.1.3.-]. Catalysed by phosphatase (livP, parP, K20581).
- 5-Ribosylparomamine + UDP-N-acetyl-alpha-D-glucosamine => 2'''-N-Acetyl-6'''-deamino-6'''-hydroxyparomomycin II. Reaction R11282: UDP-N-acetyl-alpha-D-glucosamine + 5-Ribosylparomamine <=> UDP + 2'''-N-Acetyl-6'''-deamino-6'''-hydroxyparomomycin II [EC 2.4.1.-]. Catalysed by N-acetylglucosaminyltransferase (livF, parF, K20582).
- 2'''-N-Acetyl-6'''-deamino-6'''-hydroxyparomomycin II => 6'''-Deamino-6'''-hydroxyparomomycin II. Reaction R11283: 2'''-N-Acetyl-6'''-deamino-6'''-hydroxyparomomycin II + H2O <=> 6'''-Deamino-6'''-hydroxyparomomycin II + Acetate [EC 3.5.1.-]. Catalysed by deacetylase (livD, parD, K20583).
- 6'''-Deamino-6'''-hydroxyparomomycin II => 6'''-Deamino-6'''-oxoparomomycin II. Reaction R11284: 6'''-Deamino-6'''-hydroxyparomomycin II + Oxygen <=> 6'''-Deamino-6'''-oxoparomomycin II + Hydrogen peroxide [EC 1.1.3.-]. Catalysed by 6'''-hydroxyparomomycin oxidase (livQ, parQ, K20584).
- 6'''-Deamino-6'''-oxoparomomycin II => Paromomycin II. Reaction R11285: Paromomycin II + 2-Oxoglutarate <=> 6'''-Deamino-6'''-oxoparomomycin II + L-Glutamate [EC 2.6.1.-]. Catalysed by paromomycin transaminase (livB, parB, K20585).
- Reaction R11286: Paromomycin II <=> Paromomycin [EC 5.1.3.-]. Catalysed by 5'''-epimerase (livN, parN, K20588).
- Reaction R11287: Paromomycin II <=> 5'''-epi-Lividomycin B. Catalysed by oxidoreductase (livW, K20586); dehydrogenase (livY, K20587).
- Reaction R11288: 5'''-epi-Lividomycin B <=> Lividomycin B [EC 5.1.3.-]. Catalysed by 5'''-epimerase (livN, parN, K20588).
- Paromamine => Gentamicin A2. Reaction R11289: UDP-D-xylose + Paromamine <=> UDP + Gentamicin A2 [EC 2.4.2.-]. Catalysed by paromamine D-xylosyltransferase (genM2, gtmE, K20589).
- Gentamicin A2 <=> 3''-Oxogentamicin A2. Reaction R11290: Gentamicin A2 + NAD+ <=> 3''-Oxogentamicin A2 + NADH + H+ [EC 1.1.1.-]. Catalysed by gentamicin A2 dehydrogenase (genD2, gtmC, K20590).
- 3''-Oxogentamicin A2 <=> 3''-Amino-3''-deoxygentamicin A2. Reaction R11291: 3''-Oxogentamicin A2 + L-Glutamate <=> 3''-Amino-3''-deoxygentamicin A2 + 2-Oxoglutarate [EC 2.6.1.-]. Catalysed by pyridoxal phosphate-dependent aminotransferase (genS2, gtmD, K20591).
- 3''-Amino-3''-deoxygentamicin A2 => Gentamicin A. Reaction R11292: S-Adenosyl-L-methionine + 3''-Amino-3''-deoxygentamicin A2 <=> S-Adenosyl-L-homocysteine + Gentamicin A [EC 2.1.1.-]. Catalysed by SAM-dependent 3''-N-methyltransferase (genN, K20592).
- Gentamicin A => Gentamicin X2. Reaction R11293: Gentamicin A + Methylcobalamin + S-Adenosyl-L-methionine + H+ + e- <=> Gentamicin X2 + Cob(II)alamin + 5'-Deoxyadenosine + L-Methionine [EC 2.1.1.-]. Catalysed by cobalamin-dependent radical SAM methyltransferase (genD1, gtmI, K20593).
- Gentamicin X2 => 6'-Oxogentamicin X2. Reaction R11295: Gentamicin X2 + FAD <=> 6'-Oxogentamicin X2 + FADH2. Catalysed by gentamicin-X2/G418 6'-oxidase (genQ, gacJ, K20595).
- 6'-Oxogentamicin X2 => Antibiotic JI-20A. Reaction R11297: 6'-Oxogentamicin X2 + L-Glutamate <=> Antibiotic JI-20A + 2-Oxoglutarate [EC 2.6.1.-]. Catalysed by JI-20A/JI-20Ba transaminase (genB1, gacK, K20596).
- Reaction R11302: Antibiotic JI-20A <=> Gentamicin C1a. Catalysed by aminoglycoside phosphotransferase (genP, gntI, K20598).
- Gentamicin X2 => Antibiotic G-418. Reaction R13180: Gentamicin X2 + 2 S-Adenosyl-L-methionine + Reduced acceptor <=> Antibiotic G-418 + 5'-Deoxyadenosine + L-Methionine + S-Adenosyl-L-homocysteine + Acceptor [EC 2.1.1.390]. Catalysed by gentamicin X2 methyltransferase (genK, gacD, K20594).
- Antibiotic G-418 => 6'-Oxo-G418. Reaction R11296: Antibiotic G-418 + FAD <=> 6'-Oxo-G418 + FADH2. Catalysed by gentamicin-X2/G418 6'-oxidase (genQ, gacJ, K20595).
- 6'-Oxo-G418 => Antibiotic JI-20Ba. Reaction R11298: 6'-Oxo-G418 + L-Glutamate <=> Antibiotic JI-20Ba + 2-Oxoglutarate [EC 2.6.1.-]. Catalysed by JI-20A/JI-20Ba transaminase (genB1, gacK, K20596).
- Reaction R11303: Antibiotic JI-20Ba <=> Gentamicin C2a. Catalysed by aminoglycoside phosphotransferase (genP, gntI, K20598).
- 6'-Oxo-G418 => Antibiotic JI-20B. Reaction R11299: 6'-Oxo-G418 + L-Glutamate <=> Antibiotic JI-20B + 2-Oxoglutarate [EC 2.6.1.-]. Catalysed by JI-20B transaminase / epimerase (genB2, K20597).
- Reaction R11301: Antibiotic JI-20B <=> Antibiotic JI-20Ba. Catalysed by JI-20B transaminase / epimerase (genB2, K20597).
- Reaction R11304: Antibiotic JI-20B <=> Gentamicin C2. Catalysed by aminoglycoside phosphotransferase (genP, gntI, K20598).
- Reaction R11300: Gentamicin C2 <=> Gentamicin C2a. Catalysed by JI-20B transaminase / epimerase (genB2, K20597).
- 2-Deoxystreptamine => 2'-Deamino-2'-hydroxyparomamine. Reaction R10096: UDP-glucose + 2-Deoxystreptamine <=> UDP + 2'-Deamino-2'-hydroxyparomamine [EC 2.4.1.284]. Catalysed by 2-deoxystreptamine N-acetyl-D-glucosaminyltransferase / 2-deoxystreptamine glucosyltransferase (btrM, neoD, K13550).
- 2'-Deamino-2'-hydroxyparomamine => 2'-Deamino-2'-hydroxy-6'-dehydroparomamine. Reaction R10207: 2'-Deamino-2'-hydroxyparomamine + Oxygen <=> 2'-Deamino-2'-hydroxy-6'-dehydroparomamine + Hydrogen peroxide [EC 1.1.3.-]. Catalysed by paromamine 6'-oxidase / 2'-deamino-2'-hydroxyparomamine 6'-oxidase (kanI, K20566).
- 2'-Deamino-2'-hydroxy-6'-dehydroparomamine => 2'-Deamino-2'-hydroxyneamine. Reaction R10094: 2'-Deamino-2'-hydroxyneamine + 2-Oxoglutarate <=> 2'-Deamino-2'-hydroxy-6'-dehydroparomamine + L-Glutamate [EC 2.6.1.94]. Catalysed by neamine transaminase / 2'-deamino-2'-hydroxyneamine transaminase (kacL, K20568).
- UDP-kanosamine + 2'-Deamino-2'-hydroxyneamine => Kanamycin A. Reaction R10424: UDP-kanosamine + 2'-Deamino-2'-hydroxyneamine <=> UDP + Kanamycin A [EC 2.4.1.301]. Catalysed by 2'-deamino-2'-hydroxyneamine 1-alpha-D-kanosaminyltransferase (kanE, kanM2, K20573).
- 2'-Deamino-2'-hydroxyneamine => Kanamycin D. Reaction R11271: UDP-glucose + 2'-Deamino-2'-hydroxyneamine <=> UDP + Kanamycin D [EC 2.4.1.301]. Catalysed by 2'-deamino-2'-hydroxyneamine 1-alpha-D-kanosaminyltransferase (kanE, kanM2, K20573).
- UDP-kanosamine + 2'-Deamino-2'-hydroxyparomamine => Kanamycin X. Reaction R10427: UDP-kanosamine + 2'-Deamino-2'-hydroxyparomamine <=> UDP + Kanamycin X [EC 2.4.1.301]. Catalysed by 2'-deamino-2'-hydroxyneamine 1-alpha-D-kanosaminyltransferase (kanE, kanM2, K20573).
- Kanamycin X => 6'-Oxokanamycin X. Reaction R11267: Kanamycin X + Oxygen <=> 6'-Oxokanamycin X + Hydrogen peroxide [EC 1.1.3.-]. Catalysed by paromamine 6'-oxidase / 2'-deamino-2'-hydroxyparomamine 6'-oxidase (kanI, K20566).
- 6'-Oxokanamycin X => Kanamycin A. Reaction R11269: Kanamycin A + 2-Oxoglutarate <=> 6'-Oxokanamycin X + L-Glutamate [EC 2.6.1.94]. Catalysed by neamine transaminase / 2'-deamino-2'-hydroxyneamine transaminase (kacL, K20568).
- 2-Deoxy-scyllo-inosamine => 3-Amino-2,3-dideoxy-scyllo-inosose. Reaction R08893: 2-Deoxy-scyllo-inosamine + S-Adenosyl-L-methionine <=> 3-Amino-2,3-dideoxy-scyllo-inosose + L-Methionine + 5'-Deoxyadenosine [EC 1.1.99.38]. Catalysed by 2-deoxy-scyllo-inosamine dehydrogenase (SAM-dependent) (btrN, K13549).
- 2-Deoxy-scyllo-inosamine => 3-Amino-2,3-dideoxy-scyllo-inosose. Reaction R10130: 2-Deoxy-scyllo-inosamine + NADP+ <=> 3-Amino-2,3-dideoxy-scyllo-inosose + NADPH + H+ [EC 1.1.1.329]. Catalysed by 2-deoxy-scyllo-inosamine dehydrogenase (neoA, kanK, K13548).
- UDP-glucose => UDP-3-ketoglucose. Reaction R06594: UDP-glucose + NAD+ <=> UDP-3-ketoglucose + NADH + H+ [EC 1.1.1.-]. Catalysed by dehydrogenase (kanC, K20571).
- UDP-3-ketoglucose => UDP-kanosamine. Reaction R06586: UDP-3-ketoglucose + L-Glutamate <=> UDP-kanosamine + 2-Oxoglutarate [EC 2.6.1.-]. Catalysed by aminotransferase (kanD, K20572).
- L-Glutamate + Acyl-carrier protein => gamma-L-Glutamyl-[acp]. Reaction R08905: ATP + L-Glutamate + Acyl-carrier protein <=> ADP + Orthophosphate + gamma-L-Glutamyl-[acp] [EC 6.2.1.39]. Catalysed by [BtrI acyl-carrier protein]--L-glutamate ligase (btrJ, K13559).
- gamma-L-Glutamyl-[acp] => 4-Aminobutyryl-[acp]. Reaction R08907: gamma-L-Glutamyl-[acp] <=> 4-Aminobutyryl-[acp] + CO2 [EC 4.1.1.95]. Catalysed by L-glutamyl-[BtrI acyl-carrier protein] decarboxylase (btrK, K13560).
- 4-Aminobutyryl-[acp] => 4-(gamma-L-Glutamylamino)butanoyl-[acp]. Reaction R08906: ATP + L-Glutamate + 4-Aminobutyryl-[acp] <=> ADP + Orthophosphate + 4-(gamma-L-Glutamylamino)butanoyl-[acp] [EC 6.2.1.39]. Catalysed by [BtrI acyl-carrier protein]--L-glutamate ligase (btrJ, K13559).
- 4-(gamma-L-Glutamylamino)butanoyl-[acp] => 4-(gamma-L-Glutamylamino)-(2S)-2-hydroxybutanoyl-[acp]. Reaction R08908: 4-(gamma-L-Glutamylamino)butanoyl-[acp] + Reduced FMN + Oxygen <=> 4-(gamma-L-Glutamylamino)-(2S)-2-hydroxybutanoyl-[acp] + FMN + H2O [EC 1.14.14.13]. Catalysed by 4-(gamma-L-glutamylamino)butanoyl-[BtrI acyl-carrier protein] monooxygenase (btrO, K13561).

Other orthologs on the map:
- NAD(P)H:FMN oxidoreductase (btrV, btrU, K13562) [EC 1.5.1.-]

Other compounds on the map:
- Apramycin (C01555)
- Gentamicin C1 (C07656)
- Gentamicin C2b (C17706)
- Lividomycin A (C17707)
- Oxyapramycin (C17997)

Related pathways:
- Amino sugar and nucleotide sugar metabolism (map00520)
- Streptomycin biosynthesis (map00521)

Cross-references:
- GO: 1901158 1901133 1901130

References:
- Kudo F and Eguchi T. Biosynthetic enzymes for the aminoglycosides butirosin and neomycin. Methods Enzymol 459:493-519 (2009) doi:10.1016/S0076-6879(09)04620-5
- Kudo F and Eguchi T. Biosynthetic genes for aminoglycoside antibiotics. J Antibiot (Tokyo) 62:471-81 (2009) doi:10.1038/ja.2009.76
- Nango E et al. Structure of 2-deoxy-scyllo-inosose synthase, a key enzyme in the biosynthesis of 2-deoxystreptamine-containing aminoglycoside antibiotics, in complex with a mechanism-based inhibitor and NAD+. Proteins 70:517-27 (2008) doi:10.1002/prot.21526
- Yokoyama K et al. Stereochemical recognition of doubly functional aminotransferase in 2-deoxystreptamine biosynthesis. J Am Chem Soc 127:5869-74 (2005) doi:10.1021/ja0445948
- Tamegai H et al. Identification of L-glutamine: 2-deoxy-scyllo-inosose aminotransferase required for the biosynthesis of butirosin in Bacillus circulans. J Antibiot (Tokyo) 55:707-14 (2002) doi:10.7164/antibiotics.55.707
- Kudo F et al. Biosynthesis of 2-deoxystreptamine by three crucial enzymes in Streptomyces fradiae NBRC 12773. J Antibiot (Tokyo) 58:766-74 (2005) doi:10.1038/ja.2005.104
- Yokoyama K et al. Mechanistic study on the reaction of a radical SAM dehydrogenase BtrN by electron paramagnetic resonance spectroscopy. Biochemistry 47:8950-60 (2008) doi:10.1021/bi800509x
- Yokoyama K et al. Characterization and mechanistic study of a radical SAM dehydrogenase in the biosynthesis of butirosin. J Am Chem Soc 129:15147-55 (2007) doi:10.1021/ja072481t
- Yokoyama K et al. Involvement of two distinct N-acetylglucosaminyltransferases and a dual-function deacetylase in neomycin biosynthesis. Chembiochem 9:865-9 (2008) doi:10.1002/cbic.200700717
- Fan Q et al. The neomycin biosynthetic gene cluster of Streptomyces fradiae NCIMB 8233: genetic and biochemical evidence for the roles of two glycosyltransferases and a deacetylase. Org Biomol Chem 6:3306-14 (2008) doi:10.1039/b808734b
- Truman AW et al. Characterization of the enzyme BtrD from Bacillus circulans and revision of its functional assignment in the biosynthesis of butirosin. Angew Chem Int Ed Engl 46:1462-4 (2007) doi:10.1002/anie.200604194
- Kudo F et al. Unique O-ribosylation in the biosynthesis of butirosin. Bioorg Med Chem 15:4360-8 (2007) doi:10.1016/j.bmc.2007.04.040
- Yukita T et al. Biosynthesis of (2R)-4-amino-2-hydroxybutyric acid, unique and biologically significant substituent in butirosins. J Antibiot (Tokyo) 56:497-500 (2003) doi:10.7164/antibiotics.56.497
- Li Y et al. Biosynthesis of the unique amino acid side chain of butirosin: possible protective-group chemistry in an acyl carrier protein-mediated pathway. Chem Biol 12:665-75 (2005) doi:10.1016/j.chembiol.2005.04.010
- Llewellyn NM et al. Biosynthesis of butirosin: transfer and deprotection of the unique amino acid side chain. Chem Biol 14:379-86 (2007) doi:10.1016/j.chembiol.2007.02.005
- Llewellyn NM and Spencer JB. Chemoenzymatic acylation of aminoglycoside antibiotics. Chem Commun (Camb) 3786-8 (2008) doi:10.1039/b802248h
- Nepal KK et al. Heterologous production of paromamine in Streptomyces lividans TK24 using kanamycin biosynthetic genes from Streptomyces kanamyceticus ATCC12853. Mol Cells 27:601-8 (2009) doi:10.1007/s10059-009-0080-5
- Park JW et al. Discovery of parallel pathways of kanamycin biosynthesis allows antibiotic manipulation. Nat Chem Biol 7:843-52 (2011) doi:10.1038/nchembio.671
- Arya DP (ed). Aminoglycoside antibiotics: From chemical biology to drug discovery Wiley-Interscience (2007)
- Park SR et al. 2-Deoxystreptamine-containing aminoglycoside antibiotics: recent advances in the characterization and manipulation of their biosynthetic pathways. Nat Prod Rep 30:11-20 (2013) doi:10.1039/c2np20092a
- Llewellyn NM and Spencer JB. Biosynthesis of 2-deoxystreptamine-containing aminoglycoside antibiotics. Nat Prod Rep 23:864-74 (2006) doi:10.1039/b604709m
- Kudo F and Eguchi T. Aminoglycoside Antibiotics: New Insights into the Biosynthetic Machinery of Old Drugs. Chem Rec 16:4-18 (2016) doi:10.1002/tcr.201500210
- Takeishi R et al. Epimerization at C-3'' in butirosin biosynthesis by an NAD(+) -dependent dehydrogenase BtrE and an NADPH-dependent reductase BtrF. Chembiochem 16:487-95 (2015) doi:10.1002/cbic.201402612
- Lv M et al. Characterization of a C3 Deoxygenation Pathway Reveals a Key Branch Point in Aminoglycoside Biosynthesis. J Am Chem Soc 138:6427-35 (2016) doi:10.1021/jacs.6b02221
- Clausnitzer D et al. The oxidoreductases LivQ and NeoQ are responsible for the different 6'-modifications in the aminoglycosides lividomycin and neomycin. J Appl Microbiol 111:642-51 (2011) doi:10.1111/j.1365-2672.2011.05082.x
- Park JW et al. Genetic dissection of the biosynthetic route to gentamicin A2 by heterologous expression of its minimal gene set. Proc Natl Acad Sci U S A 105:8399-404 (2008) doi:10.1073/pnas.0803164105
- Huang C et al. Delineating the biosynthesis of gentamicin x2, the common precursor of the gentamicin C antibiotic complex. Chem Biol 22:251-61 (2015) doi:10.1016/j.chembiol.2014.12.012
- Guo J et al. Specificity and promiscuity at the branch point in gentamicin biosynthesis. Chem Biol 21:608-18 (2014) doi:10.1016/j.chembiol.2014.03.005
- Gu Y et al. Biosynthesis of Epimers C2 and C2a in the Gentamicin C Complex. Chembiochem 16:1933-1942 (2015) doi:10.1002/cbic.201500258
- Kim HJ et al. GenK-catalyzed C-6' methylation in the biosynthesis of gentamicin: isolation and characterization of a cobalamin-dependent radical SAM enzyme. J Am Chem Soc 135:8093-6 (2013) doi:10.1021/ja312641f
- PubMed ids linked to this entry: 12374384, 12870817, 15839685, 15975512, 16506694, 17119636, 17226887, 17462573, 17482823, 17879343, 18001019, 18311744, 18550838, 18672902, 18685777, 18802637, 19362652, 19466609, 19644520, 21689223, 21983602, 23179168, 23679096, 24746560, 25600434, 25641167, 26083124, 26455715, 27120352
